ZNF232 (zinc finger protein 232)
Signalling relations curated in SPIKE. Organism: Homo sapiens.

- Interacts with: ZNF446 (Y2H) [PMID 17145710]